OptFlux repository model iWV1314: genome-scale metabolic model of an organism that the file does not name

The model has 2360 reactions, 1104 metabolites and 1346 genes. Metabolites by compartment: cytosol 733, mitochondria 221, extracellular 114, peroxisome 36.

Subsystems (reactions, genes):
- Polysaccharide metabolism (Starch, Cellulose, Chitin, and Xylan): 161, 130
- Fatty acid metabolism: 116, 25
- Fatty acid biosynthesis: 102, 24
- Transport, plasma membrane (Amino acids): 100, 16
- Phenylalanine, tyrosine and tryptophan biosynthesis (Aromatic amino acids): 91, 75
- Transport, plasma membrane (Carbohydrates): 81, 12
- Glycerolipid Metabolism: 67, 17
- Nucleotide salvage pathway: 67, 18
- Arginine and proline metabolism: 62, 47
- Phospholipid metabolism: 62, 45
- Transport, mitochondrial membrane: 59, 9
- Purine Metabolism: 57, 33
- Glycine, serine and threonine metabolism: 56, 52
- Tricarboxylic acid cycle and glyoxylate/dicarboxylate metabolism: 50, 54
- Pyruvate metabolism: 47, 40
- Valine, leucine and isoleucine metabolism (Branched-chain amino acids): 47, 45
- Sterigmatocystin/Aflatoxin biosynthesis: 45, 25
- Glycolysis/gluconeogenesis: 43, 40
- Alanine/aspartate and asparagine metabolism: 40, 27
- L-Arabinose/Arabitol and D-Xylose/D,L-Xylulose/Xylitol metabolism: 37, 27
- Pyrimidine metabolism: 36, 27
- Glutamate and glutamine metabolism: 35, 30
- Folate biosynthesis: 33, 25
- Steroid biosynthesis: 30, 22
- Mannose/Mannitol, Fructose and Sorbose/Sorbitol metabolism: 30, 23
- Glycerol metabolism: 29, 25
- Glutathione biosynthesis: 28, 25
- Methionine metabolism: 28, 24
- Galactose/Galactitol metabolism: 28, 25
- Uptake reactions (Carbohydrates): 27, 0
- Nitrogen metabolism: 27, 22
- Mevalonate pathway: 26, 23
- Pentose-phosphate pathway: 25, 20
- Oxidative phosphorylation: 24, 79
- Sphingoglycolipid metabolism: 23, 19
- Porphyrin and Chrophyll metabolism: 21, 19
- Drain reactions (Amino acids): 20, 0
- Uptake reactions (Amino acids): 20, 0
- Drain reactions (Acids): 19, 0
- Uptake reactions (Acids): 19, 0
- Transport, peroxisomal membrane: 19, 5
- Cysteine metabolism: 18, 18
- Histidine metabolism: 18, 16
- Disaccharide metabolism (Trehalose, Maltose, Lactose): 18, 23
- Drain reactions (Biosynthetic precursors): 17, 0
- Lysine metabolism: 17, 16
- Penincillin biosynthesis: 16, 16
- Riboflavin, FMN and FAD metabolism: 16, 13
- Inositol phosphate metabolism: 15, 14
- Coenzyme A and pantothenate biosynthesis: 15, 11
- Transport, plasma membrane (Alcohols and acids): 15, 0
- NAD and NADP Conversion: 15, 14
- Beta-alanine metabolism: 14, 7
- Transport, plasma membrane (Other compounds): 14, 9
- Flavonoid Biosynthesis: 14, 11
- Propanoate and butanoate metabolism: 13, 10
- Melanin biosynthesis: 12, 9
- Vitamin B6 Metabolism: 12, 4
- Ubiquinone biosynthesis: 12, 8
- Thiamine Metabolism: 10, 5
- Pentose and glucuronate interconversions: 9, 7
- Taurine and hypotaurine metabolism: 9, 8
- Drain reactions (Alcohols): 9, 0
- Uptake reactions (Alcohols): 9, 0
- Cholesterol Metabolism: 9, 8
- Biotin Metabolism: 9, 6
- Drain reactions (Secondary metabolites): 8, 0
- Gluconic acid/Gluconate metabolism: 8, 4
- Ethanolamine, choline, phosphocholine metabolism: 7, 6
- Sulfur metabolism: 7, 7
- Cyanoamino acid metabolism: 6, 3
- Drain reactions (Cofactors): 6, 0
- Uptake reactions (Other): 6, 0
- Pentaketide melanin biosynthesis (DHN): 6, 1
- Glucose conversion: 5, 3
- Transport, plasma membrane (Nucleotides): 5, 3
- Galactonic acid/Galactonate metabolism: 4, 4
- Ergosterol esters metabolism: 3, 1
- Biomass formation: 2, 0
- Acyl-ACP formation: 2, 0
- Malate-Aspartate shuttle: 2, 0
- Growth: 1, 0
- Uptake reactions (Secondary metabolites): 1, 0
- Amylase formation: 1, 0
- Free fatty acid formation: 1, 0
- DNA formation: 1, 0
- RNA formation: 1, 0
- Protein formation: 1, 0
- Maintenance requirements (non-growth associated): 1, 0
- Protein+Amylase production: 1, 0
- Carnitine shuttle: 1, 1
- Glycerol phosphate shuttle: 1, 0

Biomass reaction Biomass formation CF: 0.02833 deoxyribonucleic acids + 0.45091 chitin + 0.00212 glycogen + 1.6755 1,3-beta-D-glucan + 0.02859 phosphatidylcholines_C10H19NO8PR2 + 0.0125 phosphatidylethanolamines_C7H12NO8PR2 + 3.2344 protein for biomass and amylase + 0.00769 phosphatidylamine + 0.01163 free fatty acids + 0.16861 ribonucleic acids + 0.35514 D-mannitol_C6H14O6 + 49 ATP_C10H16N5O13P3 + 0.00481 phosphatidylserine_C8H12NO10PR2 + 0.0223 triglycerides_C6H5O6R3 => 49 phosphate_H3O4P + biomass + 49 ADP_C10H15N5O10P2

Biomass reaction Biomass formation: 0.02836 deoxyribonucleic acids + 0.40759 chitin + 0.00212 glycogen + 1.5145 1,3-beta-D-glucan + 0.03356 phosphatidylcholines_C10H19NO8PR2 + 0.08952 glycerol_C3H8O3 + 0.01468 phosphatidylethanolamines_C7H12NO8PR2 + 0.00903 phosphatidylamine + 0.01365 free fatty acids + 0.18259 ribonucleic acids + 0.21333 D-mannitol_C6H14O6 + 49 ATP_C10H16N5O13P3 + 3.5008 protein + 0.00564 phosphatidylserine_C8H12NO10PR2 + 0.02617 triglycerides_C6H5O6R3 => 49 phosphate_H3O4P + biomass + 49 ADP_C10H15N5O10P2